Organism: Bos taurus
Type: enzyme
General function: Involved in hyaluronic acid binding
Specific function: Receptor for hyaluronic acid (HA). Mediates cell-cell and cell-matrix interactions through its affinity for HA, and possibly also through its affinity for other ligands such as osteopontin, collagens, and matrix metalloproteinases (MMPs). Adhesion with HA plays an important role in cell migration, tumor growth and progression. In cancer cells, may play an important role in invadopodia formation. Also involved in lymphocyte activation, recirculation and homing, and in hematopoiesis. Receptor for LGALS9; the interaction enhances binding of SMAD3 to the FOXP3 promoter, leading to up-regulation of FOXP3 expression and increased induced regulatory T (iTreg) cell stability and suppressive function.

Associated metabolites:
Hyaluronic acid; Hyaluronan

Protein: CD44 antigen (gene CD44, UniProt Q29423, BMDBP02237)